Equation: (S)-2,3-epoxysqualene = (17Z)-protosta-17(20),24-dien-3beta-ol
Participants:
- (S)-2,3-epoxysqualene: CHEBI:15441; formula C30H50O, charge 0; SMILES CC(C)=CCC/C(C)=C/CC/C(C)=C/CC/C=C(\C)CC/C=C(\C)CC[C@@H]1OC1(C)C
- (17Z)-protosta-17(20),24-dien-3beta-ol [(17Z)-protosta-17(20),24-dien-3β-ol]: CHEBI:62457; formula C30H50O, charge 0; SMILES CC(C)=CCC/C(C)=C1/CC[C@@]2(C)[C@H]1CC[C@H]1[C@@]3(C)CC[C@H](O)C(C)(C)[C@@H]3CC[C@@]12C
Reaction SMILES (left to right): CC(C)=CCC/C(C)=C/CC/C(C)=C/CC/C=C(\C)CC/C=C(\C)CC[C@@H]1OC1(C)C>>[H][C@@]12CC[C@@]3([H])/C(=C(/C)CCC=C(C)C)CC[C@]3(C)[C@@]1(C)CC[C@@]1([H])C(C)(C)[C@@H](O)CC[C@]21C
Status: approved, chemically balanced.

Enzymes curated in Swiss-Prot (4 proteins, 4 organisms):
- Aspergillus fumigatus (strain ATCC MYA-4609 / CBS 101355 / FGSC A1100 / Af293) (Neosartorya fumigata): helA (Q4WR16; experimental; PMID:19216560, PMID:19415934, PMID:19951700, PMID:29158519)
- Aspergillus fischeri (strain ATCC 1020 / DSM 3700 / CBS 544.65 / FGSC A1164 / JCM 1740 / NRRL 181 / WB 181) (Neosartorya fischeri): pdsA (A1CVK0)
- Aspergillus fumigatus (strain CBS 144.89 / FGSC A1163 / CEA10) (Neosartorya fumigata): pdsA (B0Y5B4)
- Nannizzia gypsea (strain ATCC MYA-4604 / CBS 118893) (Arthroderma gypseum): PDSA (E4V6I8)

Literature: PMID:19216560

Enzyme classification: EC 5.4.99.32, protostadienol synthase
Cross-references: KEGG R09689; MetaCyc RXN-12329
Rhea entry RHEA:30987.
